Pathway figure: Proposed mechanism for the aqueous‐phase electrocatalytic conversion of LA over CuNi‐ and CuNiRu‐based cathodes
Paper: Temperature‐Tuned Electrocatalytic Valorization of Levulinic Acid to γ‐Valerolactone or 4‐Hydroxyvaleric Acid over CuNi(Ru)/Graphene Nanowalls. Pol Vilariño, et al. ChemSusChem. 2025 Nov 25;19(1). PMC12767560, F4

Caption: Proposed mechanism for the aqueous‐phase electrocatalytic conversion of LA over CuNi‐ and CuNiRu‐based cathodes. The reaction begins with a two‐electron, two‐proton electrochemical hydrogenation of the carbonyl group in LA, yielding 4‐hydroxypentanoic acid (HVA). From this intermediate, two competing pathways emerge: (i) a thermally activated intramolecular lactonization (denoted by Δ) in which the pendant hydroxyl group attacks the carboxylic acid moiety, forming a protonated lactone intermediate. This is followed by dehydration, also temperature‐dependent, to generate GVL as the target product; and (ii) under more cathodic conditions, a competing C—O bond hydrogenolysis—via an additional two‐electron, two‐proton transfer—leads to the formation of VA, representing an over‐hydrogenation pathway.Gray arrows indicate electrochemical (potential‐driven) steps, while red Δ symbols denote purely thermal, chemical transformations. This mechanistic scheme accounts for the observed temperature‐dependent product distribution: HVA dominates at low temperature due to sluggish lactonization, whereas GVL becomes the major product at ≥35°C. The transient formation of VA at intermediate temperatures is consistent with kinetic competition between ring closure and reductive hydrogenolysis
